The strategy for determining heterodimeric interactions among the various polypeptides encoded by the Arabidopsis ACS gene family members
Heterodimeric interactions among the 1-amino-cyclopropane-1-carboxylate synthase polypeptides encoded by the Arabidopsis gene family. Atsunari Tsuchisaka, et al. Proc Natl Acad Sci U S A. 2004 Feb 24;101(8):2275-2280. PMC356941, F1

The strategy for determining heterodimeric interactions among the various polypeptides encoded by the Arabidopsis ACS gene family members. (A) The principle of the method: schematic presentation of an active heterodimer formation by coexpressing the K278A and Y92A mutants of two ACS polypeptides X and Z, respectively. (B) The construct: a pQE double-gene construct used to coexpress the K278A and Y92A mutants of various ACSs as His- and T7-tagged proteins with the T5 promoter. (C) The E. coli strain JAde6. The biosynthetic pathway of isoleucine in the E. coli auxotroph JHM544 is shown (shaded blue). The pathway was engineered to allow Ile prototrophy by integrating ACC deaminase into the genome, yielding E. coli JAde6 (). The strain can metabolize ACC synthesized when transformed with a functional ACS heterodimer. MTA, methylthioadenosine.

Possible Homo sapiens genes, matched automatically to the figure's text: AKR1B10, SLTM, ACACA, ACACB
